Pentose phosphate pathway (indirect) in Caenorhabditis elegans
Subsystem of Yilmaz2016 - Genome scale metabolic model - Caenorhabditis elegans (iCEL1273) (BioModels MODEL1604210000), a genome-scale metabolic model of Caenorhabditis elegans. It holds 3 reactions and 5 genes.

- ATP + sedoheptulose ⇌ ADP + Sedoheptulose 7-phosphate + H+ in the cytosol. ATP:sedoheptulose 7-phosphate, encoded by shpk-1 [T25C8.1].
- ATP + Sedoheptulose 7-phosphate → ADP + H+ + Sedoheptulose 1,7-bisphosphate in the cytosol. ATP:Sedoheptulose 7-phosphate 1-phosphotransferase, encoded by pfk-1.2 or pfk-1.1.
- Sedoheptulose 1,7-bisphosphate ⇌ Dihydroxyacetone phosphate + D-Erythrose 4-phosphate in the cytosol. Sedoheptulose 1,7-bisphosphate D-glyceraldehyde-3-phosphate-lyase, encoded by aldo-2 or aldo-1.